Myo-inositol degradation into acetyl-CoA: steps and enzymes across species

Class: Polyol metabolism. Curated in 45 organisms.

Members:
- Inosose isomerase (EC 5.3.99.11), 4 proteins: scyllo-inosose = scyllo-inosine
- Minor myo-inositol transporter IolF, 1 protein
- Protein IolH, 1 protein
- Major myo-inositol transporter IolT, 1 protein

Sub-pathway: acetyl-CoA from myo-inositol
Step 1 of 7:
- Inositol 2-dehydrogenase/D-chiro-inositol 3-dehydrogenase (EC 1.1.1.18, 1.1.1.369), 7 proteins: myo-inositol + NAD(+) = scyllo-inosose + NADH + H(+); 1D-chiro-inositol + NAD(+) = scyllo-inosine + NADH + H(+)
- Inositol 2-dehydrogenase (EC 1.1.1.18), 1 protein: myo-inositol + NAD(+) = scyllo-inosose + NADH + H(+)
Step 2 of 7:
- Inosose dehydratase (EC 4.2.1.44), 22 proteins: scyllo-inosose = 3D-3,5/4-trihydroxycyclohexane-1,2-dione + H2O
- Inosose dehydratase 1 (EC 4.2.1.44), 1 protein: scyllo-inosose = 3D-3,5/4-trihydroxycyclohexane-1,2-dione + H2O
- Inosose dehydratase 2 (EC 4.2.1.44), 1 protein: scyllo-inosose = 3D-3,5/4-trihydroxycyclohexane-1,2-dione + H2O
Step 3 of 7:
- 3D-(3,5/4)-trihydroxycyclohexane-1,2-dione hydrolase (EC 3.7.1.22), 23 proteins: 3D-3,5/4-trihydroxycyclohexane-1,2-dione + H2O = 5-deoxy-D-glucuronate + H(+)
- 3D-(3,5/4)-trihydroxycyclohexane-1,2-dione hydrolase 1 (EC 3.7.1.22), 1 protein: 3D-3,5/4-trihydroxycyclohexane-1,2-dione + H2O = 5-deoxy-D-glucuronate + H(+)
- 3D-(3,5/4)-trihydroxycyclohexane-1,2-dione hydrolase 2 (EC 3.7.1.22), 1 protein: 3D-3,5/4-trihydroxycyclohexane-1,2-dione + H2O = 5-deoxy-D-glucuronate + H(+)
Step 4 of 7:
- 5-deoxy-glucuronate isomerase (EC 5.3.1.30), 14 proteins: 5-deoxy-D-glucuronate = 5-dehydro-2-deoxy-D-gluconate
Step 5 of 7:
- 5-dehydro-2-deoxygluconokinase (EC 2.7.1.92), 29 proteins: 5-dehydro-2-deoxy-D-gluconate + ATP = 6-phospho-5-dehydro-2-deoxy-D-gluconate + ADP + H(+)
- 5-dehydro-2-deoxygluconokinase 1 (EC 2.7.1.92), 1 protein: 5-dehydro-2-deoxy-D-gluconate + ATP = 6-phospho-5-dehydro-2-deoxy-D-gluconate + ADP + H(+)
- 5-dehydro-2-deoxygluconokinase 2 (EC 2.7.1.92), 1 protein: 5-dehydro-2-deoxy-D-gluconate + ATP = 6-phospho-5-dehydro-2-deoxy-D-gluconate + ADP + H(+)
Step 6 of 7:
- 6-phospho-5-dehydro-2-deoxy-D-gluconate aldolase (EC 4.1.2.29), 5 proteins: 6-phospho-5-dehydro-2-deoxy-D-gluconate = 3-oxopropanoate + dihydroxyacetone phosphate
Step 7 of 7:
- Malonate-semialdehyde dehydrogenase (EC 1.2.1.27), 18 proteins: 3-oxopropanoate + NAD(+) + CoA + H2O = hydrogencarbonate + acetyl-CoA + NADH + H(+); 2-methyl-3-oxopropanoate + NAD(+) + CoA + H2O = propanoyl-CoA + hydrogencarbonate + NADH + H(+)
- Malonate-semialdehyde dehydrogenase 1 (EC 1.2.1.27), 10 proteins: 3-oxopropanoate + NAD(+) + CoA + H2O = hydrogencarbonate + acetyl-CoA + NADH + H(+); 2-methyl-3-oxopropanoate + NAD(+) + CoA + H2O = propanoyl-CoA + hydrogencarbonate + NADH + H(+)
- Malonate-semialdehyde dehydrogenase 2 (EC 1.2.1.27), 10 proteins: 3-oxopropanoate + NAD(+) + CoA + H2O = hydrogencarbonate + acetyl-CoA + NADH + H(+); 2-methyl-3-oxopropanoate + NAD(+) + CoA + H2O = propanoyl-CoA + hydrogencarbonate + NADH + H(+)
- Malonate-semialdehyde dehydrogenase 3 (EC 1.2.1.27), 2 proteins: 3-oxopropanoate + NAD(+) + CoA + H2O = hydrogencarbonate + acetyl-CoA + NADH + H(+); 2-methyl-3-oxopropanoate + NAD(+) + CoA + H2O = propanoyl-CoA + hydrogencarbonate + NADH + H(+)
